Ligand: Rps19
Organism: Mus musculus
Protein name: Small ribosomal subunit protein eS19

Receptors in cell-cell communication lists:
C5ar1 (C5a anaphylatoxin chemotactic receptor 1): listed by Cain 2020, ConnectomeDB2025, Ding 2016, LIANA mouse consensus, NicheNet v1, OmniPath ligrecextra, Skelly 2018; inferred from the human pair; stimulation; PMID 11733378, 11107061, 16189514
Cd4 (T-cell surface glycoprotein CD4): listed by NicheNet v1; predicted
Icam1 (Intercellular adhesion molecule 1): listed by NicheNet v1; predicted
Itga4 (Integrin alpha-4): listed by NicheNet v1; predicted
Rpsa (Small ribosomal subunit protein uS2): listed by NicheNet v1; predicted
Vcam1 (Vascular cell adhesion protein 1): listed by NicheNet v1; predicted